Reaction: PMF [side 1] + 2'-deoxyinosine [side 1] = PMF [side 2] + 2'-deoxyinosine [side 2]
Mass and charge balanced. Transport between compartments.
Compounds:
- PMF (MNXM01; mnx:PMF), H, charge 1, SMILES [H+]
- 2'-deoxyinosine (MNXM935; chebi:28997), C10H12N4O4, charge 0, SMILES O=C1NC=NC2=C1N=CN2[C@H]1C[C@H](O)[C@@H](CO)O1

The same reaction in each source database:
- BiGG: Deoxyinosine [cytosol] + H+ [cytosol] = Deoxyinosine [extracellular] + H+ [extracellular]
- BiGG: Deoxyinosine [cytosol] + H+ [cytosol] = Deoxyinosine [periplasm] + H+ [periplasm]
- MetaCyc: H+ [outside] + 2'-deoxyinosine [outside] => H+ [inside] + 2'-deoxyinosine [inside]
- Rhea: 2'-deoxyinosine(in) + H(+)(in) = 2'-deoxyinosine(out) + H(+)(out)
- ModelSEED: H+ [outside] + Deoxyinosine [outside] = H+ [inside] + Deoxyinosine [inside]
- VMH: h [extracellular] + Deoxyinosine [extracellular] => h [cytosol] + Deoxyinosine [cytosol]
- VMH: h [periplasm] + Deoxyinosine [periplasm] => h [cytosol] + Deoxyinosine [cytosol]

Names: Deoxyinosine transport in via proton symport; Deoxyinosine transport in via proton symport (periplasm); deoxyinosine:proton symport; TRANS-RXN-108E.cp; Transport of deoxyinosine; deoxyinosine transport in via proton symport; Transport of deoxyinosine, extracellular; U180

Source identifiers: BiGG DINSt2, BiGG DINSt2pp, MetaCyc TRANS-RXN-108E, Rhea 29971, ModelSEED rxn08343, ModelSEED rxn09687, VMH DINSt2, VMH DINSt2pp
MetaNetX MNXR97465
